Type: protein
Organism: Homo sapiens

Targets:
1. [this protein] up-regulates the quantity of glucose (chemical) by relocalization. PMID 25421524
2. [this protein] up-regulates the quantity of α-D-glucose (small molecule) by relocalization. PMID 25421524

Regulator: SLC2A2
Identifier: P11168
Protein name: Solute carrier family 2, facilitated glucose transporter member 2